(2E,11Z)-hexadec-2,11-dienoyl-CoA (cpd32626) in ModelSEED biochemistry

formula C37H58N7O17P3S, charge -4, mass 997.883; SMILES CCCC/C=C\CCCCCCC/C=C/C(=O)SCCNC(=O)CCNC(=O)[C@H](O)C(C)(C)COP(=O)([O-])OP(=O)([O-])OC[C@H]1O[C@@H](n2cnc3c(N)ncnc32)[C@H](O)[C@@H]1OP(=O)([O-])[O-]; InChIKey AMSSMXHTRODKSM-FYYFNCOUSA-J

MetaCyc CPD-17813

Formed in:
- ETF-Oxidized + (11Z)-hexadecenoyl-CoA <=> ETF-Reduced + (2E,11Z)-hexadec-2,11-dienoyl-CoA (rxn42873)
- (11Z)-(S)-3-hydroxyhexadec-11-enoyl-CoA <=> H2O + (2E,11Z)-hexadec-2,11-dienoyl-CoA (rxn45240)